HLA-DRB3
Organism: Homo sapiens
Identifier: P79483
Protein name: HLA class II histocompatibility antigen, DR beta 3 chain

Regulation collected from pathway and interaction resources:
- MARCHF1 (E3 ubiquitin-protein ligase MARCHF1) inhibits HLA-DRB3 [SIGNOR; PMID 19117940]
- MARCHF8 (E3 ubiquitin-protein ligase MARCHF8) inhibits HLA-DRB3 [SIGNOR; PMID 19117940]
- CIITA (MHC class II transactivator) induces transcription of HLA-DRB3 [SIGNOR, TRRUST; PMID 10886240]
- RFX5 (DNA-binding protein RFX5) induces transcription of HLA-DRB3 [KEGG, TRRUST, DoRothEA confidence A; PMID 11258423]
- RFXANK (DNA-binding protein RFXANK) induces transcription of HLA-DRB3 [TRRUST; PMID 11258423]
- RFXAP (Regulatory factor X-associated protein) induces transcription of HLA-DRB3 [TRRUST; PMID 11258423]
- Polyubiquitination at Lys254 by MARCHF8 [SIGNOR; PMID 19117940]; MARCHF1 [SIGNOR; PMID 19117940]
- Binding partners, no direction known: HLA-DRA [HINT, Macrophage, SPIKE; PMID 17583734, 18697946, 23091041, 33961781, 7477400, 16189514]

Intercellular roles and location: cell surface, cell surface ligand, extracellular, intracellular, ligand, plasma membrane, plasma membrane transmembrane, transmembrane